Compound: Fumitremorgin B
KEGG compound C20630

Properties:
Formula: C27H33N3O5
Exact mass: 479.2420
Mol weight: 479.57

Reactions:
Fumitremorgin B + 2-Oxoglutarate + 2 Oxygen + Reduced acceptor <=> Verruculogen + Succinate + CO2 + H2O + Acceptor (R10445, EC 1.14.11.38)
Dimethylallyl diphosphate + 12alpha,13alpha-Dihydroxyfumitremorgin C <=> Diphosphate + Fumitremorgin B (R10457, EC 2.5.1.110)

Pathways:
Staurosporine biosynthesis (map00404)
Metabolic pathways (map01100)
Biosynthesis of secondary metabolites (map01110)

Modules:
Fumitremorgin alkaloid biosynthesis, tryptophan + proline => fumitremorgin C/A (M00786)

Cross-references:
CAS: 12626-17-4
PubChem: 172232354
PDB-CCD: 4Q1[PDBj]
